Organism: Synechococcus sp. JA-3-3Ab
Source: RegPrecise 3
Regulator type: Transcription factor
Regulation mode: repressor
Size: 4 genes in 3 operons
Method: comparative genomics reconstruction; positions are relative to the first gene's start codon

Regulated operons:
Operon fdx-psbM
  Site: ATTAAAAATATGATTTAAA at -92 (score 2.8)
  fdx (CYA_0643): Predicted ferredoxin
  psbM (CYA_0642): Photosystem II reaction center M protein
Operon psbD
  Site: TTTATTAATTTTTCGTAAG at -106 (score 3)
  psbD (CYA_2647): Photosystem II, reaction center protein
Operon afuC
  Site: AGTGAAAATCTTTTGCAAC at -26 (score 3.8)
  afuC (CYA_2794): Predicted Fe(3+) ABC transport system, ATP-binding protein

Regulon: Fur regulon
Biological process: Iron homeostasis
Effector: Iron ion, (Fe2+)
Regulator family: FUR
Regulator locus tag: CYA_0030
Regulog: Fur - Cyanobacteria
